Chpt1, choline phosphotransferase 1 (Rattus norvegicus)

Lipid-related gene in the LIPID MAPS Proteome Database (LMP013492). Gene ID 362866. UniProt Q66H21.

Alternate names: cholinephosphotransferase 1; cholinephosphotransferase 1 alpha; diacylglycerol cholinephosphotransferase 1;
Map Location: 7q13
EC Number: 2.7.8.2
Catalytic Activity: CDP-choline + 1,2-diacyl-sn-glycerol = CMP + a phosphatidylcholine.
Cofactor: Name=Mg(2+); Xref=ChEBI:CHEBI:18420; Evidence= ; Name=Mn(2+); Xref=ChEBI:CHEBI:29035; Evidence= ;
Function: Catalyzes phosphatidylcholine biosynthesis from CDP- choline. It thereby plays a central role in the formation and maintenance of vesicular membranes (By similarity)
Pathway: Phospholipid metabolism; phosphatidylcholine biosynthesis; phosphatidylcholine from phosphocholine: step 2/2.
Similarity: Belongs to the CDP-alcohol phosphatidyltransferase class-I family
Subcellular Location: Golgi apparatus membrane ; Multi-pass membrane protein .
KEGG pathways: Ether lipid metabolism; Glycerophospholipid metabolism; Metabolic pathways; Phosphatidylcholine (PC) biosynthesis, choline => PC
Reactome pathways: Glycerophospholipid biosynthesis; Metabolism; Metabolism of lipids and lipoproteins; Phospholipid metabolism; Synthesis of PC
GO function: diacylglycerol cholinephosphotransferase activity (IEA); metal ion binding (IEA)
GO process: platelet activating factor biosynthetic process (IEA)
GO component: Golgi apparatus (IEA); integral component of membrane (IEA)
Domains: CDP-alcohol phosphatidyltransferase; Choline/ethanolamine phosphotransferase